Type: protein
Organism: Homo sapiens

Curated causal relations that act on it:
1. TRAF6 (TNF receptor-associated factor 6) up-regulates the activity of [this protein] by binding.
  Evidence (PMID 25290089; Homo sapiens): The irak1/traf6 complex can also activate jnk and p38 signalling through assembly of a catalytically active tab2-tab3-tak1 complex.
2. MAP3K7 (Mitogen-activated protein kinase kinase kinase 7) up-regulates the activity of [this protein] by phosphorylation at Ser457 (TQSSSSSsDGGLFRS), Ser453 (TNTHTQSsSSSSDGG), Ser456 (HTQSSSSsSDGGLFR), Ser452 (STNTHTQsSSSSSDG).
  Evidence (PMID 22216226; Homo sapiens, HEK-293 cell): We identified amino acids (aa) 452/453 and 456/457 of [this protein] as novel sites phosphorylated by TAK1 as well as by p38 MAPK in intact cells as well as in vitro.
3. SMAD6 (SMAD family member 6) down-regulates [this protein] by binding.
  Evidence (PMID 11737269; Homo sapiens): Smad6 interacts with tak1 and [this protein], and smad7 with [this protein]. The interaction of i-smads with tak1 and/or [this protein] implies that several mechanisms exist underlying the repression of the tak1-p38 kinase pathway by i-smads.
4. SMAD7 (SMAD family member 7) down-regulates [this protein] by binding.
  Evidence (PMID 11737269; Homo sapiens): Smad6 interacts with tak1 and [this protein], and smad7 with [this protein]. The interaction of i-smads with tak1 and/or [this protein] implies that several mechanisms exist underlying the repression of the tak1-p38 kinase pathway by i-smads.
5. DUSP14 (Dual specificity protein phosphatase 14) down-regulates the activity of [this protein] by dephosphorylation.
  Evidence (PMID 24403530; Homo sapiens): DUSP14 directly interacted with TGF-beta-activated kinase 1 (TAK1)-binding protein 1 ([this protein]) and dephosphorylated [this protein] at Ser (438), leading to [this protein] and TAK1 complex inactivation in T cells.
6. MAPK14 (Mitogen-activated protein kinase 14) down-regulates the activity of [this protein] by phosphorylation at Ser423 (QMVNGAHsASTLDEA), Ser438 (TPTLTNQsPTLTLQS), Thr431 (ASTLDEAtPTLTNQS).
  Evidence (PMID 19393267; Homo sapiens): Egfr-mediated phosphorylation of [this protein] was completely inhibited by a chemical inhibitor and sirna of p38alpha. The phosphorylation of [this protein] was occurred at ser-423 and thr-431, the residues underlying the p38-mediated feedback inhibition of tak1.
  Evidence (PMID 14592977; Homo sapiens, macrophage): [this protein], a subunit of the kinase tak1, was phosphorylated by sapk2a/p38alpha at ser423, thr431 and ser438 in vitro. the results presented here also show that sapk2a/p38? Suppresses the activity of tak1 in cells, because the activation of tak1 by proinflammatory cytokines and lps is enhanced if cells are first pre?incubated With sb 203580 or in cells that do not express sapk2a/p38?.

Regulated entity: TAB1
Identifier: Q15750
Protein name: TGF-beta-activated kinase 1 and MAP3K7-binding protein 1